Ligand: LY6G6F
Organism: Homo sapiens
Protein name: Lymphocyte antigen 6 complex locus protein G6f

Receptors in cell-cell communication lists:
- LILRA5 (Leukocyte immunoglobulin-like receptor subfamily A member 5): listed by Cellinker (via LIANA), NicheNet v2
- CSF1R (Macrophage colony-stimulating factor 1 receptor): listed by NicheNet v2
- DDR1 (Epithelial discoidin domain-containing receptor 1): listed by NicheNet v2
- LAYN (Layilin): listed by NicheNet v2
- LILRA6 (Leukocyte immunoglobulin-like receptor subfamily A member 6): listed by NicheNet v2
- LILRB3 (Leukocyte immunoglobulin-like receptor subfamily B member 3): listed by NicheNet v2
- ROBO3 (Roundabout homolog 3): listed by NicheNet v2